dapdiamides biosynthesis

Organisms with evidence: Bacillus cereus, Staphylococcus aureus subsp. aureus NCTC 8325, Pantoea agglomerans
Source: MetaCyc
The source copy stores no step order; order and directions below are inferred from shared metabolites.

Reaction steps:
1. L-serine + ATP => O-phospho-L-serine + ADP + H+ (EC 2.7.1.225; RXN-19819)
   enzyme: L-serine kinase (ATP) [Bacillus cereus], encoded by sbnI (A0A164L5U2)
   enzyme: L-serine kinase [Staphylococcus aureus subsp. aureus NCTC 8325], encoded by sbnI (SAOUHSC_00083); cofactors: Mg2+
2. O-phospho-L-serine + L-glutamate => N-[(2S)-2-amino-2-carboxyethyl]-L-glutamate + phosphate (EC 2.5.1.140; RXN-18395)
   enzyme: N-(2-amino-2-carboxyethyl)-L-glutamate synthase [Pantoea agglomerans], encoded by ddaA (E2JA26)
   enzyme: N-(2-amino-2-carboxyethyl)-L-glutamate synthase [Bacillus cereus], encoded by zmaU (C0JRG0)
   enzyme: N-(2-amino-2-carboxyethyl)-L-glutamate synthase [Staphylococcus aureus subsp. aureus NCTC 8325], encoded by sbnA (SAOUHSC_00075); cofactors: pyridoxal 5'-phosphate; located in cytosol
3. N-[(2S)-2-amino-2-carboxyethyl]-L-glutamate + NAD+ + H2O => 2-oxoglutarate + L-2,3-diaminopropanoate + NADH + H+ (EC 1.5.1.51; RXN-18393)
   enzyme: N-[(2S)-2-amino-2-carboxyethyl]-L-glutamate dehydrogenase [Bacillus cereus], encoded by zmaV (Q2LCL4)
   enzyme: N-[(2S)-2-amino-2-carboxyethyl]-L-glutamate dehydrogenase [Pantoea agglomerans], encoded by ddaB (E2JA27)
   enzyme: N-[(2S)-2-amino-2-carboxyethyl]-L-glutamate dehydrogenase [Staphylococcus aureus subsp. aureus NCTC 8325], encoded by sbnB (SAOUHSC_00076); located in cytosol
4. ATP + fumarate + L-2,3-diaminopropanoate => AMP + diphosphate + N-3-fumaroyl-L-2,3-diaminopropanoate + H+ (EC 6.3.2.46; RXN-16290)
   enzyme: fumarate-(S)-2,3-diaminopropanoate ligase [Pantoea agglomerans], encoded by ddaG (E2JA32)
5. N-3-fumaroyl-L-2,3-diaminopropanoate + L-glutamine + ATP + H2O => N-3-fumaramoyl-L-2,3-diaminopropanoate + L-glutamate + AMP + diphosphate + H+ (RXN-16985)
   enzyme: N-3-fumaroyl-(S)-2,3-diaminopropanoate aminotransferase [Pantoea agglomerans], encoded by ddaH (E2JA33)
6. N-3-fumaramoyl-L-2,3-diaminopropanoate + ATP + H+ => N-3-fumaramoyl-(S)-2,3-diaminopropanoyl-adenylate + diphosphate (EC 2.7.7.-; RXN-16988)
   enzyme: N-3-fumaramoyl-(S)-2,3-diaminopropanoate adenylyltransferase [Pantoea agglomerans], encoded by ddaD (E2JA29)
7. an N-3-fumaramoyl-(S)-2,3-diaminopropanoyl-[DdaD non-ribosomal peptide synthase] + 2-oxoglutarate + oxygen => an N-3-(R,R)-epoxysuccinamoyl-(S)-2,3-diaminopropanoyl-[DdaD non-ribosomal peptide synthase] + succinate + CO2 (EC 1.14.11.M2; RXN-16989)
   enzyme: N-3-fumaramoyl-(S)-2,3-diaminopropanoyl-[DdaD non-ribosomal peptide synthase] oxygenase [Pantoea agglomerans], encoded by ddaC (E2JA28)
   follows step 9
8. an N-3-(R,R)-epoxysuccinamoyl-(S)-2,3-diaminopropanoyl-[DdaD non-ribosomal peptide synthase] + H2O => N-3-(R,R)-epoxysuccinamoyl-(S)-2,3-diaminopropanoate + a DdaD non-ribosomal peptide synthase + H+ (EC 3.1.2.-; RXN-16990)
   enzyme: N-3-epoxysuccinamoyl-(S)-2,3-diaminopropanoyl-[DdaD non-ribosomal peptide synthase] thioesterase [Pantoea agglomerans], encoded by ddaE (E2JA30)
9. N-3-fumaramoyl-(S)-2,3-diaminopropanoyl-adenylate + a DdaD non-ribosomal peptide synthase => an N-3-fumaramoyl-(S)-2,3-diaminopropanoyl-[DdaD non-ribosomal peptide synthase] + AMP + H+ (EC 2.3.1.-; RXN-16987)
   enzyme: N-3-fumaramoyl-(S)-2,3-diaminopropanoyl transferase [Pantoea agglomerans], encoded by ddaD (E2JA29)
   follows step 6
10. N-3-fumaramoyl-L-2,3-diaminopropanoate + L-leucine + ATP => dapdiamide C + ADP + phosphate + H+ (EC 6.3.2.47; RXN-16293)
   enzyme: dapdiamide C synthase [Pantoea agglomerans], encoded by ddaF (E2JA31)
   follows step 5
11. N-3-fumaramoyl-L-2,3-diaminopropanoate + L-isoleucine + ATP => dapdiamide B + ADP + phosphate + H+ (EC 6.3.2.47; RXN-16292)
   enzyme: dapdiamide B synthase [Pantoea agglomerans], encoded by ddaF (E2JA31)
   follows step 5
12. N-3-fumaramoyl-L-2,3-diaminopropanoate + L-valine + ATP => dapdiamide A + ADP + phosphate + H+ (EC 6.3.2.47; RXN-16291)
   enzyme: dapdiamide A synthase [Pantoea agglomerans], encoded by ddaF (E2JA31)
   follows step 5
13. N-3-(R,R)-epoxysuccinamoyl-(S)-2,3-diaminopropanoate + L-valine + ATP => N-(R,R)-3-epoxysuccinamoyl-(S)-2,3-diaminopropanoyl-L-valine + ADP + phosphate + H+ (EC 6.3.2.47; RXN-16991)
   enzyme: N-3-epoxysuccinamoyl-(S)-2,3-diaminopropanoyl-L-valine synthase [Pantoea agglomerans], encoded by ddaF (E2JA31)
   follows step 8

Genes (13): sbnI, ddaA, zmaU, sbnA, zmaV, ddaB, sbnB, ddaG, ddaH, ddaD, ddaC, ddaE, ddaF

Identifier: PWY-7706
Pathway class: Antibiotic Biosynthesis
Expected taxonomic range: Bacteria
